Model of CD95-mediated signaling
Dynamics within the CD95 death-inducing signaling complex decide life and death of cells. Leo Neumann, et al. Mol Syst Biol. 2010;6:352-352. PMC2858442, F3

Model of CD95-mediated signaling. A graphic representation of the complete model illustrating the process of DISC formation and subsequent signaling of the apoptotic (depicted in red) and NF-κB pathway (depicted in green). Abbreviations: L, CD95 ligand; R, CD95 receptor; F, FADD; C8, procaspase-8 (p55/p53); C8*, active caspase-8; C3, procaspase-3; C3*, active caspase-3; C6, procaspase-6; C6*, active caspase-6; FL, c-FLIPL; FS, c-FLIPS; X, C8, FL or FS; p43/p41, 1st cleavage product of procaspase-8; and p43-FLIP, cleavage product of c-FLIPL.

Automatic matches of the figure's words to Homo sapiens gene names (unchecked): CS, C3, LAP, C6
